RDS1 (SGD:S000000703)
Organism: Saccharomyces cerevisiae S288C
Type: Gene Ontology causal activity model

Annotated activities:
- RDS1 acts in response to xenobiotic stimulus [mutant phenotype: PMID 11943786]
- RDS1 has sequence-specific DNA binding [high throughput direct assay: PMID 19111667]
- RDS1 has zinc ion binding [automatically integrated combinatorial: PMID 30358795]
Other statements:
- RDS1 has no recorded location [no data found: GO_REF:0000015]